Regulator: 6-(1,3-dioxo-2-benzo[de]isoquinolinyl)-N-hydroxyhexanamide
Type: chemical
Organism: Homo sapiens
Identifier: CHEBI:92401

Targets:
- 6-(1,3-dioxo-2-benzo[de]isoquinolinyl)-N-hydroxyhexanamide (chemical) down-regulates the activity of HDAC1 by chemical inhibition. PMID 20139990
- 6-(1,3-dioxo-2-benzo[de]isoquinolinyl)-N-hydroxyhexanamide (chemical) down-regulates the activity of HDAC2 by chemical inhibition. PMID 20139990
- 6-(1,3-dioxo-2-benzo[de]isoquinolinyl)-N-hydroxyhexanamide (chemical) down-regulates the activity of HDAC3 by chemical inhibition. PMID 20139990
- 6-(1,3-dioxo-2-benzo[de]isoquinolinyl)-N-hydroxyhexanamide (chemical) down-regulates the activity of HDAC4 by chemical inhibition. PMID 20139990
- 6-(1,3-dioxo-2-benzo[de]isoquinolinyl)-N-hydroxyhexanamide (chemical) down-regulates the activity of HDAC5 by chemical inhibition. PMID 20139990
- 6-(1,3-dioxo-2-benzo[de]isoquinolinyl)-N-hydroxyhexanamide (chemical) down-regulates the activity of HDAC6 by chemical inhibition. PMID 20139990
- 6-(1,3-dioxo-2-benzo[de]isoquinolinyl)-N-hydroxyhexanamide (chemical) down-regulates the activity of HDAC7 by chemical inhibition. PMID 20139990
- 6-(1,3-dioxo-2-benzo[de]isoquinolinyl)-N-hydroxyhexanamide (chemical) down-regulates the activity of HDAC8 by chemical inhibition. PMID 20139990
- 6-(1,3-dioxo-2-benzo[de]isoquinolinyl)-N-hydroxyhexanamide (chemical) down-regulates the activity of HDAC9 by chemical inhibition. PMID 20139990